Slmap (MGI:MGI:1933549)
Organism: Mus musculus
Type: Gene Ontology causal activity model

Other statements:
- Slmap (located in membrane) [direct assay: PMID 10986292]